Pathway: fatty acid biosynthesis
Organism: Streptococcus pneumoniae (strain 70585)

Class: Lipid metabolism

Member: Beta-ketoacyl-[acyl-carrier-protein] synthase III, gene fabH (SP70585_0488), UniProt C1C5F4, EC 2.3.1.180
  malonyl-[ACP] + acetyl-CoA + H(+) = 3-oxobutanoyl-[ACP] + CO2 + CoA [RHEA:12080]
  Location: Cytoplasm
  Evidence for the pathway: by sequence model
